Reaction: CTP (MNXM1103718) + a phosphatidate (MNXM1107831) + H(+) (MNXM1) = diphosphate (MNXM11) + a CDP-diacylglycerol (MNXM732254)
Mass and charge balanced.

The same reaction in each source database:
- MetaCyc: CTP + a phosphatidate + H+ => a CDP-diacylglycerol + diphosphate

Names: phosphatidate cytidylyltransferase
EC numbers: 2.7.7.41 (phosphatidate cytidylyltransferase)
Source identifiers: MetaCyc CDPDIGLYSYN-RXN
MetaNetX MNXR115751
